Organism: Homo sapiens
Source: UniProt family, family

Members (3):
B3GAT1, B3GAT2, B3GAT3

Category: Glycosyltransferase 43